Text mining of the figure suggests these Homo sapiens genes: TNKS, LRP6, LRP5, GSK3B, CTNNB1, APC, CDH1

Caption: The aberrant activation of Wnt/β-catenin pathway contribute to tumorigenesis in EOC. LRP, LDL receptor related protein; SFRP, secreted frizzled related protein; TNKS, tankyrase; AXIN, axis inhibition protein; APC, adenomatous polyposis coli.
Paper: The Molecular Landscape Influencing Prognoses of Epithelial Ovarian Cancer. Chao-Lien Liu, et al. Biomolecules. 2021 Jul;11(7):998. PMC8301761, F4
Pathway figure: Molecular Landscape Influencing Prognoses of Epithelial Ovarian Cancer
